Organism: Homo sapiens
Source: Vesiclepedia, tissue

Members (525):
1. A2M, AARS1, ABAT, ABCE1, ACACA, ACADVL, ACLY, ACO1, ACO2, ACOT7, ACTA1, ACTA2, ACTB, ACTBL2, ACTC1, ACTG1, ACTG2, ACTL6A, ACTN1, ACTN2, ACTN4, ACTR1A, ACTR1B, ACTR2, ACTR3, ADAM10, ADK, ADSS2, AGRN, AHCY, AHNAK, AKR1B1, ALDH1A3, ALDH9A1, ALDOA, ALPG, ALPP, ANXA1, ANXA2, ANXA7, AP1B1, AP1G1, AP2A1, AP2A2, AP2B1, AP2M1, ARRDC1, ASS1, ATIC, ATP12A
2. ATP1A1, ATP1A2, ATP1A3, ATP1A4, ATP2B4, ATP4A, ATP5F1B, ATP6V1A, BROX, BSG, BST2, BUB3, C1R, C3, CAD, CAND1, CAP1, CAP2, CARMIL1, CASC3, CCT2, CCT3, CCT4, CCT5, CCT6A, CCT6B, CCT7, CCT8, CD109, CD151, CD44, CD63, CD81, CD82, CD9, CLTC, CLTCL1, CNDP2, CNOT1, CNP, COL12A1, COLGALT1, COPA, COPB1, COPB2, COPG1, COPG2, COPS3, COPS4, CORO1C
3. CRAT, CS, CSE1L, CTNNA1, CTNNB1, CTPS1, CTSC, CTSD, CTSF, CUL1, CUL4A, CUL4B, CYFIP1, CYFIP2, DARS1, DCTN1, DDB1, DDX39A, DDX39B, DDX3X, DHX15, DHX38, DHX9, DIAPH1, DIP2B, DMD, DNM2, DPP4, DPP9, DSP, DYNC1H1, EEF1A1, EEF1A2, EEF1G, EEF2, EFTUD2, EGFR, EHD1, EHD3, EHD4, EHHADH, EIF2S1, EIF2S3, EIF3A, EIF3B, EIF3CL, EIF3E, EIF3F, EIF3L, EIF4A1
4. EIF4A2, EIF4A3, ELAC2, EMILIN1, ENO1, ENO2, ENO3, EPHA2, EPRS1, ERAP1, ETF1, EZR, FASN, FAT1, FAT2, FKBP4, FLNA, FLNB, FLNC, FLOT1, FMNL2, FN1, FSCN1, FTH1, G6PD, GAA, GANAB, GAPDH, GAPVD1, GART, GBA1, GCN1, GDI1, GDI2, GEMIN5, GLB1, GLUD1, GLUD2, GNB1, GNB2, GPI, H1-0, H1-2, H1-3, H1-4, H2AC1, H2AC12, H2AC15, H2AC18, H2AC20
5. H2AC25, H2AC4, H2AC6, H2AC7, H2AJ, H2AX, H2AZ1, H2AZ2, H2BC1, H2BC11, H2BC12, H2BC13, H2BC14, H2BC15, H2BC17, H2BC18, H2BC21, H2BC26, H2BC3, H2BC5, H2BC7, H2BC9, H3-3A, H3-5, H3C11, H3C15, H4C4, HCFC1, HIP1R, HK1, HNRNPK, HNRNPU, HSP90AA1, HSP90AB1, HSP90B1, HSPA1A, HSPA1B, HSPA1L, HSPA2, HSPA4, HSPA4L, HSPA5, HSPA6, HSPA8, HSPA9, HSPD1, HSPG2, HSPH1, HTRA1, HUWE1
6. HYOU1, IARS1, IARS2, ICAM1, IDH1, IDUA, IFITM1, IGSF8, IL4I1, ILF2, ILF3, IPO5, IPO7, IPO9, IQGAP1, ISG15, IST1, ITGA2, ITGA3, ITGA6, ITGAV, ITGB1, ITGB4, ITIH2, JUP, KIF1A, KIF5A, KIF5B, KIF5C, KPNB1, KRT1, KRT10, KRT14, KRT15, KRT16, KRT17, KRT19, KRT2, KRT28, KRT5, KRT6A, KRT6C, KRT75, KRT76, KRT77, KRT79, KRT9, LAMA3, LAMA5, LAMB1
7. LAMB3, LAMC1, LAMC2, LAMP1, LAP3, LARS1, LGALS3BP, LIPG, LMNA, LRBA, MACF1, MACROH2A1, MAPK3, MARS1, MAT2A, MCM2, MCM4, MCM5, MCM7, ME2, MET, MFGE8, MSN, MTHFD1, MTREX, MUC16, MVP, MX1, MX2, MYH11, MYH14, MYH7, MYH9, MYOF, NAMPT, NCKAP1, NIBAN2, NMT1, NONO, NPEPPS, NT5E, NUMA1, OAS3, OLA1, PA2G4, PAFAH1B1, PCBP1, PCK2, PCNA, PDCD6IP
8. PDPR, PFN1, PGD, PGK1, PGK2, PGM1, PHGDH, PKM, PLAU, PLEC, PLOD1, PLRG1, PLXNB2, PML, POLD1, POLR2A, POLR2B, POTEE, POTEF, PPP1CA, PPP1CB, PPP1CC, PPP2R1A, PPP2R2A, PPP5C, PREP, PRKDC, PRMT1, PROM2, PRPF19, PRPF8, PSMC1, PSMC2, PSMC3, PSMC4, PSMC5, PSMC6, PSMD1, PSMD11, PSMD12, PSMD13, PSMD2, PSMD3, PSMD5, PSMD6, PSMD7, PTGFRN, PXDN, PYGB, PYGL
9. PYGM, QARS1, QSOX1, RACK1, RAN, RANGAP1, RARS1, RBBP4, RBBP7, RCC2, RDX, RNPEP, RPA1, RPL10A, RPL5, RPLP0, RPS27A, RPS3, RPSA, RTCB, RUVBL1, RUVBL2, S100A11, SEC23A, SEC23B, SEC24A, SEC31A, SEPTIN11, SEPTIN2, SEPTIN6, SEPTIN7, SEPTIN8, SEPTIN9, SERPINB2, SERPINB5, SERPINE1, SERPINE2, SF3A1, SF3B1, SF3B3, SFPQ, SHMT1, SHMT2, SLC16A3, SLC1A5, SLC2A1, SLC38A2, SLC3A2, SLC44A1, SLC44A2
10. SLC7A1, SMARCC2, SMC1A, SMCHD1, SNRNP200, SORD, SPG11, SPTAN1, SPTBN1, SSRP1, STAT1, STAT3, STEAP4, STOM, SUPT16H, SYNE1, TACSTD2, TALDO1, TARS1, TCP1, TGFBI, TGM2, THBS1, THOP1, TKT, TLN1, TLN2, TNC, TNPO1, TOP1, TPP2, TRAP1, TRIM28, TSG101, TSPAN14, TSPAN4, TTN, TTYH3, TUBA1A, TUBA1B, TUBA1C, TUBA3C, TUBA3D, TUBA3E, TUBA4A, TUBA8, TUBAL3, TUBB, TUBB1, TUBB2A
11. TUBB2B, TUBB3, TUBB4A, TUBB4B, TUBB6, TUBB8, UBA1, UBA2, UBA52, UBB, UBC, UBR4, USP14, VAT1, VCL, VCP, VPS35, WARS1, WDR1, XDH, XPO1, XPO7, XPOT, XRCC5, XRCC6

Category: Urothelial cells